Type: synthetic organic

Targets:
- CoV 3C-like (main) protease (inhibitor, inhibition; pIC50 7.7; mers-cov; PMID 38953866)
- CoV 3C-like (main) protease (inhibitor, inhibition; pIC50 7.0; sars-cov-2; PMID 38953866)

Ligand: compound 3d [PMID: 38953866]